Cell cycle map: CYCLINC module
Atlas of Cancer Signalling Network. Organism: Homo sapiens.

CYCLIN C module Early in the cycle, CDK3 and its cyclin partner cyclin C bind to form an active dimer. CycC/CDK3 is the first cyclin-dependent kinase complex to phosphorylate RB and facilitate the G0/G1 transition (PMID:15084261; PMID:15130482). The dimer induces the derepression of genes coding for ribosomal and t-RNA (PMID:15838516).

Interactions:
- pRB*/E2F1/DP1*/SWI/SNF/HDAC1 (pRB:E2F1:DP1:SWI/SNF:HDAC1) [nucleus] => pRB*/E2F1/DP1*/SWI/SNF/HDAC1 (pRB {phosphorylated}:DP1:SWI/SNF:HDAC1:E2F1) [nucleus] (catalysed by cyclin C:CDK3 [nucleus]; Induce the G0 to G1 transition: phosphorylated pocket proteins stop repressing ribosomal RNA and tRNA gene expression.; PMID 15838516)
- cyclin C [nucleus] + CDK3 [nucleus] => cyclin C:CDK3 [nucleus] (association)

Genes: RB1, E2F1, TFDP1, ARID1A, HDAC1, CCNC, CDK3